Compound: Delta6-Protoilludene
KEGG compound C20476
Also called: (4aS,7aS,7bR)-3,6,6,7b-Tetramethyl-2,4,4a,5,6,7,7a,7b-octahydro-1H-cyclobuta[1,2-e]indene

Properties
- Formula: C15H24
- Exact mass: 204.1878
- Mol weight: 204.35

Reactions
- trans,trans-Farnesyl diphosphate <=> Delta6-Protoilludene + Diphosphate (R10271, EC 4.2.3.135)

Cross-references
- PubChem: 163312213
